Target: MTRF1
Organism: Homo sapiens
Identifier: O75570
Protein name: Peptide chain release factor 1, mitochondrial

Regulation collected from pathway and interaction resources:
AR (Androgen receptor) regulates transcription of MTRF1 [HTRIdb; PMID 20610535]

Intercellular roles and location: intracellular